EC 2.4.2.B12: NAD+-actin-arginine ADP-ribosyltransferase (BRENDA)
Reaction: NAD+ + [actin]-L-arginine177 = nicotinamide + [actin]-N-(ADP-D-ribosyl)-L-arginine177 + H+
Class: Transferases > Glycosyltransferases > Pentosyltransferases
Synonyms: actin-specific ADP-ribosyltransferase, ADP-ribosyltransferase enzymatic component, ARTase, binary toxin, binary toxin A, C2 toxin, CD196 ADP-ribosyltransferase, CDT, CdtA, i-toxin, iota toxin, VIP2